Pathway figure: Mechanism of PPARG ligand
Paper: The target of arachidonic acid pathway is a new anticancer strategy for human prostate cancer. Masahide Matsuyama, et al. Biologics. 2008 Dec;2(4):725-732. PMC2727910, F2
Possible Homo sapiens genes, matched automatically to the figure's text: PPARG, RXRA, PPARA, RXRG, RXRB, PPARD

Caption: Mechanism of PPAR-γ ligand. PPAR-γ are members of the nuclear receptor super-family of ligand-activated transcriptional factor. PPAR binds to peroxisome proliferator response element (PPRE) as a heterodimer with the retinoic receptor (RXR), implying a role of 9-cis retinoic acid in PPAR target gene regulation.
